A lipid-related gene of Macaca mulatta (LIPID MAPS Proteome Database).

KEGG pathways: FoxO signaling pathway; Neuroactive ligand-receptor interaction
GO function: sphingosine-1-phosphate receptor activity (IEA)
GO process: adenylate cyclase-activating G-protein coupled receptor signaling pathway (IEA)
GO component: integral component of membrane (IEA)
Domains: EDG-6 sphingosine 1-phosphate receptor; G protein-coupled receptor, rhodopsin-like; GPCR, rhodopsin-like, 7TM; Sphingosine 1-phosphate receptor

The entry described above is S1PR4, sphingosine-1-phosphate receptor 4 (Macaca mulatta).